One subsystem of OptFlux repository model iAC560, a genome-scale metabolic model of Leishmania major strain Friedlin: 11 reactions and 13 genes.

1. inositol-1,3,4,5-trisphosphate 5-phosphatase, EC 3.1.3.56
   H2O + 1D myo Inositol 1 3 4 5 tetrakisphosphate → 1D myo Inositol 1 3 4 trisphosphate + Phosphate  (cytosol)
   Genes: LmjF11.1010

2. D-myo-Inositol 1,3,4-trisphosphate 1-phosphohydrolase, EC 3.1.3.57
   H2O + 1D myo Inositol 1 3 4 trisphosphate → D myo Inositol 3 4 bisphosphate + Phosphate  (cytosol)
   Genes: LmjF31.2920

3. myo-inositol 1-phosphatase, EC 3.1.3.25
   H2O + 1D myo Inositol 1 phosphate → myo Inositol + Phosphate  (cytosol)
   Genes: LmjF17.1390

4. myo-inositol 3-phosphatase, EC 3.1.3.25
   H2O + 1D myo Inositol 3 phosphate → 2 H + myo Inositol + Phosphate  (cytosol)
   Genes: LmjF17.1390

5. 1-phosphatidylinositol 3-kinase, EC 2.7.1.137
   ATP + 0.01 phosphatidyl 1D myo inositol L major → ADP + H + 0.01 1 Phosphatidyl 1D myo inositol 3 phosphate  (cytosol)
   Genes: LmjF20.1120 or LmjF24.2010 or LmjF34.4530 or LmjF30.1850 or LmjF02.0120 or LmjF34.3940

6. phosphatidylinositol 4-kinase, EC 2.7.1.67
   ATP + 0.01 phosphatidyl 1D myo inositol L major → ADP + H + 0.01 1 Phosphatidyl 1D myo inositol 4 phosphate  (cytosol)
   Genes: LmjF34.3590

7. phosphatidylinositol 4-phosphate 5-kinase, EC 2.7.1.68
   ATP + 0.01 1 Phosphatidyl 1D myo inositol 4 phosphate → ADP + H + 0.01 phosphatidylinositol 4 5 bisphosphate  (cytosol)
   Genes: LmjF34.3090

8. 1-phosphatidylinositol-4,5-bisphosphate phosphodiesterase, EC 3.1.4.11
   H2O + 0.01 phosphatidylinositol 4 5 bisphosphate → 0.01 1 2 Diacylglycerol L major + H + 1D myo Inositol 1 4 5 trisphosphate  (cytosol)
   Genes: LmjF30.2950 or LmjF35.0040

9. inositol-1,4,5-trisphosphate 5-phosphatase, EC 3.1.3.56
   H2O + 1D myo Inositol 1 4 5 trisphosphate → D myo Inositol 1 4 bisphosphate + Phosphate  (cytosol)
   Genes: LmjF11.1010

10. D-myo-Inositol-1,4-bisphosphate 1-phosphohydrolase, EC 3.1.3.57
   D myo Inositol 1 4 bisphosphate + 2 H + H2O → myo Inositol 4 phosphate + Phosphate  (cytosol)
   Genes: LmjF31.2920

11. myo-inositol 4-phosphatase, EC 3.1.3.25
   H2O + myo Inositol 4 phosphate → 2 H + myo Inositol + Phosphate  (cytosol)
   Genes: LmjF17.1390

Subsystem: *Inositol Phosphate metabolism